a 3-demethylubiquinol (cpd43332) in ModelSEED biochemistry

Formed in:
- O2 + Donor-H2 + a 6-methoxy-3-methyl-2-all-trans-polyprenyl-1,4-benzoquinol <=> H2O + Sulfur-Acceptors + a 3-demethylubiquinol (rxn53040)
Consumed in:
- S-Adenosyl-L-methionine + a 3-demethylubiquinol <=> S-Adenosyl-homocysteine + H+ + a ubiquinol (rxn51905)